A KEGG ortholog group

This ortholog is tRNA methyltransferase 9B.
KEGG ortholog K28867
Symbol: TRMT9B
EC: 2.1.1.-

Genes in model organisms
- Homo sapiens (human): TRMT9B
- Drosophila melanogaster (fruit fly): fid
